# ATP2A2
Organism: Homo sapiens
Identifier: P16615
Protein name: Sarcoplasmic/endoplasmic reticulum calcium ATPase 2

Regulation collected from pathway and interaction resources:
PLN (Phospholamban) inhibits ATP2A2 [BioGRID, HPRD, KEGG-MEDICUS, SIGNOR, SPIKE, Wang; PMID 10809745, 11854448, 11526231, 12838339, 16189514]
AURKB (Aurora kinase B) acts on ATP2A2 [PhosphoPoint, PhosphoSite; PMID 14722118, 15302935, 17081983]
CAMK2A (Calcium/calmodulin-dependent protein kinase type II subunit alpha) activates ATP2A2 [HPRD, HPRD-phos, PhosphoPoint, PhosphoSite, SIGNOR, iPTMnet, phosphoELM; PMID 7929371]
CAMK2B (Calcium/calmodulin-dependent protein kinase type II subunit beta) acts on ATP2A2 [PhosphoPoint, PhosphoSite; PMID 7929371]
CAMK2D (Calcium/calmodulin-dependent protein kinase type II subunit delta) acts on ATP2A2 [PhosphoPoint, PhosphoSite; PMID 7929371]
CAMK2G (Calcium/calmodulin-dependent protein kinase type II subunit gamma) acts on ATP2A2 [PhosphoPoint, PhosphoSite; PMID 7929371]
F2RL1 (Proteinase-activated receptor 2) acts on ATP2A2 [Cellinker; PMID 28298427]
GSK3B (Glycogen synthase kinase-3 beta) inhibits ATP2A2 [SIGNOR; PMID 37291092]
HAX1 (HCLS1-associated protein X-1) inhibits ATP2A2 [SIGNOR; PMID 18971376]
HRC (Sarcoplasmic reticulum histidine-rich calcium-binding protein) inhibits ATP2A2 [SIGNOR; PMID 28784772]
MAPK9 (Mitogen-activated protein kinase 9) activates ATP2A2 [SIGNOR; PMID 33334123]
MYC (Myc proto-oncogene protein) activates ATP2A2 [SPIKE; PMID 17093053]
PDE3A (cGMP-inhibited 3',5'-cyclic phosphodiesterase 3A) inhibits ATP2A2 [SIGNOR; PMID 25593322]
SLN (Sarcolipin) inhibits ATP2A2 [KEGG-MEDICUS, SIGNOR; PMID 23455424]
Signalling regulators without a cited paper, each inhibits ATP2A2: ARLN, ELN, MLN [KEGG-MEDICUS]; SERPINF2 [Wang]
Signalling regulators without a cited paper, each activates ATP2A2: PLG [Wang]
SP1 (Transcription factor Sp1) induces transcription of ATP2A2 [DoRothEA-A, ExTRI, HTRI, HTRIdb, TRRUST, DoRothEA confidence A; PMID 12818568, 14613864, 17597815, 8621466]
EGR1 (Early growth response protein 1) represses transcription of ATP2A2 [ExTRI, GEREDB, PAZAR, RegNetwork, TRED, DoRothEA confidence A; PMID 10625299, 18612190, 8977381]
PPARG (Peroxisome proliferator-activated receptor gamma) induces transcription of ATP2A2 [ExTRI, GEREDB, NTNU.Curated, RegNetwork, TRED, TRRUST, DoRothEA confidence A; PMID 18071073, 22240811]
SP3 (Transcription factor Sp3) induces transcription of ATP2A2 [ExTRI, TRRUST, DoRothEA confidence D; PMID 14613864, 17597815]
ATF6 (Cyclic AMP-dependent transcription factor ATF-6 alpha) induces transcription of ATP2A2 [ExTRI, GEREDB, RegNetwork, TRED, TRRUST, DoRothEA confidence A; PMID 11595740]
FOXP3 (Forkhead box protein P3) regulates transcription of ATP2A2 [HTRIdb; PMID 20554955]
HAX1 (HCLS1-associated protein X-1) represses transcription of ATP2A2 [TRRUST; PMID 18971376]
PPARA (Peroxisome proliferator-activated receptor alpha) induces transcription of ATP2A2 [ExTRI, NTNU.Curated; PMID 22240811]
Transcription factors without a cited paper, each induces transcription of ATP2A2: RXRA, RXRB, RXRG [KEGG-MEDICUS]
Transcription factors without a cited paper, each regulates transcription of ATP2A2: THRB [HOCOMOCO, KEGG, DoRothEA confidence C]
hsa-miR-200c targets the mRNA of ATP2A2 [miRTarBase; PMID 35079913]
hsa-miR-25-3p targets the mRNA of ATP2A2 [miRTarBase; PMID 24670661]
Phosphorylation at Ser38 by CAMK2A [HPRD, KEA, PhosphoSite, SIGNOR, phosphoELM; PMID 7929371]; CAMK2B [KEA; PMID 7929371]; CAMK2D [KEA; PMID 7929371]; CAMK2G [KEA; PMID 7929371]
Phosphorylation at Ser663 by AURKB [KEA; PMID 14722118, 15302935, 17081983]; GSK3B [SIGNOR; PMID 37291092]
Binding partners, no direction known: CFTR [HINT, SPIKE; PMID 17110338, 26618866, 17145710]; S100A1 [HPRD, SPIKE; PMID 12804600, 16189514]

Intercellular roles and location: adhesion, cell adhesion, intracellular, plasma membrane, receptor, transmembrane